Organism: Saccharomyces cerevisiae
Source: iPTMnet
Note: the organism is that of the substrates

Substrates (phosphorylation sites) (29):
- CDC37 (Hsp90 co-chaperone CDC37): S14 (PhosphoGRID); S17 (PhosphoGRID); PMID 12435747, 15659792, 17220467, 17287358, 17330950, 17563356, 18407956, 19399909, 19795423, 9779198, 19779198, 20702584
- CDC34 (SCF E2 ubiquitin-protein ligase catalytic subunit CDC34): S207 (PhosphoGRID); S216 (PhosphoGRID); S282 (PhosphoGRID); PMID 16952051, 17461777, 19779198, 21126336, 21177495
- ABF1 (DNA-binding protein ABF1): S720 (PhosphoGRID); PMID 17330950, 18407956, 19779198, 19795423, 19823750, 20702584, 21126336, 7608180
- NCB2 (negative cofactor 2 transcription regulator complex subunit NCB2): S112 (PhosphoGRID); PMID 12502746, 18407956
- SUI2 (translation initiation factor eIF2 subunit alpha): S292 (PhosphoGRID); S294 (PhosphoGRID); S301 (PhosphoGRID); PMID 11875433, 19684113, 19779198, 19795423, 19823750, 20702584, 7742363, 8035796
- RIO1 (protein kinase RIO1): S402 (PhosphoGRID); S403 (PhosphoGRID); S409 (PhosphoGRID); S416 (PhosphoGRID); S417 (PhosphoGRID); S419 (PhosphoGRID); PMID 17725716
- YCF1 (ATP-binding cassette glutathione S-conjugate transporter YCF1): S251 (PhosphoGRID); PMID 17287358, 17563356, 18407956, 18667437, 19779198, 19795423, 19823750, 20812950, 21126336
- HHF1 (histone H4): S2 (PhosphoGRID); PMID 15823538, 16135807
- NRG1 (transcriptional regulator NRG1): S163 (PhosphoGRID); T161 (PhosphoGRID); PMID 16607517, 18407956, 19684113, 19779198, 20702584, 21177495, 21126336
- BUG1 (Bug1p): S87 (PhosphoGRID); PMID 17330950, 17563356, 18407956, 19779198, 19795423, 19823750, 20702584, 21177495
- TOP2 (DNA topoisomerase 2): S1356 (PhosphoGRID); S1363 (PhosphoGRID); T1365 (PhosphoGRID); PMID 10094396, 19779198
- GAL83 (Gal83p): S87 (PhosphoGRID); S93 (PhosphoGRID); T90 (PhosphoGRID); PMID 19897735
- SRP1 (karyopherin alpha): S67 (PhosphoGRID); PMID 9258433
- GPI12 (N-acetylglucosaminylphosphatidylinositol deacetylase): S211 (PhosphoGRID); T205 (PhosphoGRID); Y212 (PhosphoGRID); PMID 21177495
- FIP1 (cleavage polyadenylation factor subunit FIP1): S73 (PhosphoGRID); S77 (PhosphoGRID); PMID 16496213
- CDC28 (cyclin-dependent serine/threonine-protein kinase CDC28): S46 (PhosphoGRID); PMID 10998356, 11827161
- IMH1 (Imh1p): S825 (PhosphoGRID); PMID 17330950, 17563356, 18407956, 20702584, 21177495
- NAP1 (histone chaperone NAP1): S159 (PhosphoGRID); S177 (PhosphoGRID); S397 (PhosphoGRID); PMID 18086883, 17330950, 17563356, 18407956, 19684113, 19779198, 19795423, 19823750, 20489023, 21126336, 21177495
- PTC2 (type 2C protein phosphatase PTC2): T376 (PhosphoGRID); PMID 17325030, 19779198
- RPN4 (stress-regulated transcription factor RPN4): S214 (PhosphoGRID); S220 (PhosphoGRID); PMID 17532487
- SIC1 (cyclin-dependent protein serine/threonine kinase inhibiting protein SIC1): S201 (PhosphoGRID); PMID 14756785, 16168390, 16777072, 17330950, 19795423, 20489023, 20702584
- PUF6 (Puf6p): S31 (PhosphoGRID); S34 (PhosphoGRID); S35 (PhosphoGRID); PMID 17287358, 19795423, 19823750, 21126336, 17330950, 18407956, 19684113, 19779198, 20702584
- CDC33 (translation initiation factor eIF4E): S15 (PhosphoGRID); S2 (PhosphoGRID); PMID 15665377, 17287358, 17330950, 17563356, 18407956, 19779198, 19795423, 19823750, 20702584, 21126336, 21177495, 7592868
- OPI1 (transcriptional regulator OPI1): S239 (PhosphoGRID); S38 (PhosphoGRID); PMID 16407309
- MAF1 (RNA polymerase III-inhibiting protein MAF1): S159 (PhosphoGRID); S160 (PhosphoGRID); S161 (PhosphoGRID); S162 (PhosphoGRID); S388 (PhosphoGRID); PMID 21383183
- BUR6 (negative cofactor 2 transcription regulator complex subunit BUR6): T64 (PhosphoGRID); PMID 12502746
- SGT1 (co-chaperone SGT1): S361 (PhosphoGRID); PMID 19398558
- FPR3 (peptidylprolyl isomerase FPR3): S186 (PhosphoGRID); Y184 (PhosphoGRID); PMID 9148902, 15358193, 7559654
- SEC63 (protein-transporting protein SEC63): T652 (PhosphoGRID); T654 (PhosphoGRID); PMID 15671059

Enzyme: CKA2
